Chaperone network and protein quality control of the mitochondrion

Organism: Plasmodium falciparum 3D7
Source: Malaria Parasite Metabolic Pathways (MPMP)

Category: Physiology > Mitochondrial functions

Proteins in the map:
- CDPK2 (EC 2.7.11.1): PF3D7_0610600 (calcium-dependent protein kinase 2)
- ClpB (EC 3.4.21.92): PF3D7_0307400 (ATP-dependent Clp protease proteolytic subunit); PF3D7_1436800 (ATP-dependent Clp protease proteolytic subunit)
- ClpB: PF3D7_0816600 (chaperone protein ClpB1)
- ClpQ (EC 3.5.1.98): PF3D7_1230400 (ATP-dependent protease subunit ClpQ)
- ClpY: PF3D7_0907400 (ATP-dependent protease ATPase subunit ClpY)
- Cullin1: PF3D7_0629800 (cullin-2, putative); PF3D7_0811000 (cullin-1, putative)
- Cyclophilin (EC 5.2.1.8): PF3D7_0322000 (peptidyl-prolyl cis-trans isomerase); PF3D7_1111800 (peptidyl-prolyl cis-trans isomerase, putative); PF3D7_1215200 (peptidyl-prolyl cis-trans isomerase)
- DnaJ: PF3D7_0920100 (chaperone, putative)
- Dsk2: PF3D7_1113400 (ubiquitin domain-containing protein DSK2, putative)
- E1 (EC 6.2.1.45): PF3D7_0817000 (NEDD8-activating enzyme E1 catalytic subunit, putative); PF3D7_1225800 (ubiquitin-activating enzyme E1)
- E2 (EC 2.3.2.23): PF3D7_0921000 (ubiquitin-conjugating enzyme E2, putative); PF3D7_1203900 (ubiquitin-conjugating enzyme E2)
- F-box: PF3D7_1123200 (F-box protein FBXL2, putative)
- Fzo1: PF3D7_0812220 (GTP-binding protein YihA3)
- GrpE: PF3D7_1124700 (GrpE protein homolog, mitochondrial, putative)
- Hsp10: PF3D7_1215300 (10 kDa chaperonin)
- Hsp60: PF3D7_1015600 (heat shock protein 60)
- Hsp70: PF3D7_0818900 (PfHsp70-1); PF3D7_1134000 (PfHsp70-3)
- HtrA2 (EC 3.4.21.-): PF3D7_0807700 (serine protease DegP)
- i-AAA protease (EC 3.4.24.-): PF3D7_1464900 (ATP-dependent zinc metalloprotease FTSH, putative)
- m-AAA protease (EC 3.4.24.-): PF3D7_1119600 (ATP-dependent zinc metalloprotease FTSH, putative)
- Mdj1: PF3D7_1437900 (HSP40, subfamily A)
- p38: PF3D7_0306200 (activator of Hsp90 ATPase, AHA1)
- Pim1 (EC 3.4.21.53): PF3D7_1414900 (ATP-dependent protease, putative)
- Porin: PF3D7_1432100 (voltage-dependent anion-selective channel protein, putative)
- Rab1 (EC 3.6.5.2): PF3D7_0512600 (ras-related protein Rab-1B)
- Rad23: PF3D7_1011700 (DNA repair protein RAD23, putative)
- ring zinc finger protein, putative: PF3D7_1028200
- ROM6 (EC 3.4.21.105): PF3D7_1345200 (rhomboid protease ROM6, putative)
- ROM9 (EC 3.4.21.105): PF3D7_0515100 (rhomboid protease ROM9)
- Skp1: PF3D7_1367000 (suppressor of kinetochore protein 1, putative)
- Ubiquitin: PF3D7_0505800 (small ubiquitin-related modifier)
- ubiquitin: PF3D7_1113400 (ubiquitin domain-containing protein DSK2, putative)
